Reaction: H2O + 1,4-Naphthoquinone + N6-(delta2-Isopentenyl)-adenine <-> Adenine + Reduced acceptor + 3-Methylbut-2-enal (SABIO-RK)
MetaNetX Reaction: MNXR132868

Zea mays: cytokinin dehydrogenase (EC 1.5.99.12), CKX1 (Q9T0N8). Source: Catalytic reaction of cytokinin dehydrogenase: preference fro quinones as electron acceptors (PMID 14965342).
  N6-(delta2-Isopentenyl)-adenine + 1,4-Naphthoquinone + H2O => Adenine + 3-Methylbut-2-enal + Reduced acceptor; rate law Ternary Complex Mechanism; recombinant; pH 6.5, 37 °C; kcat 169.6 s^-1, concentration(1,4-Naphthoquinone) 0.0005 M, concentration(N6-(delta2-Isopentenyl)-adenine) 0.00015 M, Km(1,4-Naphthoquinone) 1.1e-05 M, concentration(unknown compound) 4.5e-09 to 7.3e-07 M